AG 1879
Danio rerio, Comparative Toxicogenomics Database, MeSH C412373

Interactions in context:
- AG 1879 inhibits the reaction [bisphenol A results in increased phosphorylation of MAPK1 protein] (PMID 26490843)
- AG 1879 inhibits the reaction [bisphenol A results in increased phosphorylation of MAPK3 protein] (PMID 26490843)

Effects on cell and tissue processes:
- AG 1879 inhibits the reaction [bisphenol A results in decreased oocyte maturation], in Oocytes (PMID 26490843)
